TGFBR1: innate immunity interactions
Curated in InnateDB. Organism: Homo sapiens.

TGFBR1 physically associates with STK17B (physical association). anti bait coimmunoprecipitation, epithelial cell, cervical cancer cell line, PMID 23122956